Presents a brief description of the regulators of Wnt signaling that contribute to the advancement of triple- negative breast cancer (TNBC) and the medicines that target them
Therapeutic innovations in triple negative breast cancer: integrating molecular targeting and monoclonal antibody strategies. Prince Ahad Mir, et al. Front Oncol. 2025;15(NA). PMC12504885, F5

Presents a brief description of the regulators of Wnt signaling that contribute to the advancement of triple- negative breast cancer (TNBC) and the medicines that target them. The activation of canonical and non-canonical Wnt pathways occurs via Fzd, LRP, and ROR receptors. Blue arrows represent the reduction or blocking of Wnt regulators and routes, resulting in the impairment of Wnt target gene transcription, as represented by a yellow cross. On the other hand, red arrows reflect the stimulation of Wnt regulators and pathways (97)

Automatic matches of the figure's words to Homo sapiens gene names (unchecked): TNKS2, PORCN, CTNNB1, CAT, TCF4, DDX5
